# LIPH
Organism: Homo sapiens

Complexes listed under this subunit:
- HT_DM_Cluster98: CAT, ANPEP, ENPEP, PLA1A, LIPI, LIPH [Compleat; PMID 22036573]
- HT_DM_Cluster20: TF, LTF, APOB, MELTF, ESD, CHIT1, PLA1A, LIPI, FTMT, LIPH [Compleat; PMID 22036573]